Equation: phenylacetyl-CoA + NADPH + O2 + H(+) = 2-(1,2-epoxy-1,2-dihydrophenyl)acetyl-CoA + NADP(+) + H2O
Left side:
- phenylacetyl-CoA [phenylacetyl-CoA(4−)]: CHEBI:57390; formula C29H38N7O17P3S, charge -4; SMILES CC(C)(COP(=O)([O-])OP(=O)([O-])OC[C@H]1O[C@@H](n2cnc3c(N)ncnc32)[C@H](O)[C@@H]1OP(=O)([O-])[O-])[C@@H](O)C(=O)NCCC(=O)NCCSC(=O)Cc1ccccc1
- NADPH [NADPH(4−)]: CHEBI:57783; formula C21H26N7O17P3, charge -4; SMILES NC(=O)C1=CN([C@@H]2O[C@H](COP(=O)([O-])OP(=O)([O-])OC[C@H]3O[C@@H](n4cnc5c(N)ncnc54)[C@H](OP(=O)([O-])[O-])[C@@H]3O)[C@@H](O)[C@H]2O)C=CC1
- O2 [dioxygen]: CHEBI:15379; formula O2, charge 0; SMILES O=O
- H(+) [hydron]: CHEBI:15378; formula H, charge 1; SMILES [H+]
Right side:
- 2-(1,2-epoxy-1,2-dihydrophenyl)acetyl-CoA [2-(1,2-epoxy-1,2-dihydrophenyl)acetyl-CoA(4−)]: CHEBI:63458; formula C29H38N7O18P3S, charge -4; SMILES CC(C)(COP(=O)([O-])OP(=O)([O-])OC[C@H]1O[C@@H](n2cnc3c(N)ncnc32)[C@H](O)[C@@H]1OP(=O)([O-])[O-])[C@@H](O)C(=O)NCCC(=O)NCCSC(=O)CC12C=CC=CC1O2
- NADP(+) [NADP(3−)]: CHEBI:58349; formula C21H25N7O17P3, charge -3; SMILES NC(=O)c1ccc[n+]([C@@H]2O[C@H](COP(=O)([O-])OP(=O)([O-])OC[C@H]3O[C@@H](n4cnc5c(N)ncnc54)[C@H](OP(=O)([O-])[O-])[C@@H]3O)[C@@H](O)[C@H]2O)c1
- H2O [water]: CHEBI:15377; formula H2O, charge 0; SMILES O
Reaction SMILES (left to right): CC(C)(COP(=O)([O-])OP(=O)([O-])OC[C@H]1O[C@@H](N2C=NC3=C2N=CN=C3N)[C@H](O)[C@@H]1OP(=O)([O-])[O-])[C@@H](O)C(=O)NCCC(=O)NCCSC(=O)CC1=CC=CC=C1.NC(=O)C1=CN([C@@H]2O[C@H](COP(=O)([O-])OP(=O)([O-])OC[C@H]3O[C@@H](N4C=NC5=C4N=CN=C5N)[C@H](OP(=O)([O-])[O-])[C@@H]3O)[C@@H](O)[C@H]2O)C=CC1.O=O.[H+]>>CC(C)(COP(=O)([O-])OP(=O)([O-])OC[C@H]1O[C@@H](N2C=NC3=C2N=CN=C3N)[C@H](O)[C@@H]1OP(=O)([O-])[O-])[C@@H](O)C(=O)NCCC(=O)NCCSC(=O)CC12C=CC=CC1O2.NC(=O)C1=CC=C[N+]([C@@H]2O[C@H](COP(=O)([O-])OP(=O)([O-])OC[C@H]3O[C@@H](N4C=NC5=C4N=CN=C5N)[C@H](OP(=O)([O-])[O-])[C@@H]3O)[C@@H](O)[C@H]2O)=C1.[H]O[H]
Status: approved, chemically balanced.

Enzymes curated in Swiss-Prot (1 proteins, 1 organisms):
- Escherichia coli (strain K12): paaA (P76077; experimental; PMID:20660314)

Literature: PMID:21247899, PMID:20660314

Enzyme classification: EC 1.14.13.149, phenylacetyl-CoA 1,2-epoxidase
Gene Ontology function: GO:0097266 phenylacetyl-CoA 1,2-epoxidase activity
Cross-references: MetaCyc RXN0-2042
Rhea entry RHEA:32171.
